Organism: Escherichia coli K-12 MG1655
Source: EcoCyc 27.1

Steps:
1. α-D-glucose 6-phosphate <=> β-D-fructofuranose 6-phosphate (EC 5.3.1.9)
   enzyme: glucose-6-phosphate isomerase, encoded by pgi (b4025); inhibited by D-gluconate 6-phosphate, phosphoenolpyruvate (competitive); Km β-D-fructofuranose 6-phosphate 200 µM, β-D-fructofuranose 6-phosphate 78 µM, α-D-glucose 6-phosphate 1018 µM; evidence: experimental, PMID 5328748, 1097391, 368027, 17239859, 17307338, 7004378. Note: The equilibrium constant for the reaction is 0.30 [PMID 17239859].  The data from [PMID 7004378] are for E. coli K 10.  Early work suggested that low cellular pH inhibits the phosphoglucose isomerase reaction [PMID 14249126].
   enzyme: glucose-6-phosphate isomerase, encoded by kduI (b2843); evidence: experimental, PMID 32179131. Note: The equilibrium constant ([F6P]eq/[G6P]eq) is 0.32 [PMID 32179131].
2. β-D-fructofuranose 6-phosphate <=> D-mannopyranose 6-phosphate (EC 5.3.1.8)
   enzyme: mannose-6-phosphate isomerase, encoded by manA (b1613); cofactors: Zn2+; inhibited by 5-phospho-D-arabinonohydroxamate (competitive); Km β-D-fructofuranose 6-phosphate 150 µM, D-mannopyranose 6-phosphate 1210 µM; evidence: experimental, PMID 5335965, 4862193. Note: An average Keq = 1.10 was calculated for E. coli mannose-6-phosphate isomerase (phosphomannose isomerase) indicating that both directions are thermodynamically equal.   The enzyme used by, [PMID 16131071] and [PMID 21058398] was a commercial preparation. The E. coli strain it was derived from was not identified.  Substrate inhibition was observed at fructose-6-phosphate concentrations greater than 0.5 mM.
3. D-mannopyranose 6-phosphate <=> α-D-mannose 1-phosphate (EC 5.4.2.8)
   enzyme: phosphomannomutase, encoded by cpsG (b2048); evidence: experimental, PMID 12514000. Note: The Kcat/Km was 130 min^-1 μM^-1 for mannose-1-phosphate. There was no activity with glucose-1-phosphate.
4. H+ + α-D-mannose 1-phosphate + GTP => GDP-α-D-mannose + diphosphate (EC 2.7.7.13)
   enzyme: mannose-1-phosphate guanylyltransferase, encoded by cpsB (b2049); Km GDP-α-D-mannose 50 µM; evidence: experimental, PMID 4908790

Genes (5): pgi, kduI, manA, cpsG, cpsB

The pathway described above is: GDP-mannose biosynthesis

Identifier: PWY-5659
Pathway class: GDP-sugar Biosynthesis
Part of: colanic acid building blocks biosynthesis
Linked pathways: GDP-α-D-mannose -> GDP-L-fucose biosynthesis I (from GDP-D-mannose)
Evidence: experimental
References: PMID 4862193, 21293904

Summary:
General Background

In E. coli K-12 GDP-alpha-D-mannose is a precursor for the biosynthesis of GDP-L-fucose, as indicated in the pathway link. GDP-L-fucose is the nucleotide-activated form of L-fucose, a monosaccharide constituent of colanic acid. In the Enterobacteriaceae colanic acid (M antigen) is a polyanionic extracellular heteropolysaccharide containing a repeat unit with D-glucose, L-fucose, D-galactose, and D-glucuronate sugars that are nonstoichiometrically decorated with O-acetyl and pyruvate side chains [PMID 4902806, 4941627] (see pathway colanic acid building blocks biosynthesis). 

In other bacteria, GDP-alpha-D-mannose is a precursor or participant in the synthesis of deoxyhexoses, oligosaccharides, polysaccharides and organic solutes. In eukaryotes GDP-alpha-D-mannose is a key substrate in glycoconjugate formation and is a precursor for the biosynthesis of important compounds. Examples of such pathways are listed in MetaCyc under compound GDP-α-D-mannose.

About This Pathway

The first two enzymes in the pathway catalyze isomerizations that interconvert phosphorylated aldohexoses (β-D-glucose-6-phosphate, D-mannose-6-phosphate) and phosphorylated ketohexoses (D-fructose-6-phosphate). The reaction catalyzed by mannose-6-phosphate isomerase that produces D-mannose-6-phosphate is the first committed step in the biosynthesis of the activated mannose donor GDP-α-D-mannose. D-mannose-6-phosphate is then converted to GDP-D-mannose by the action of phosphomannomutase and mannose-1-phosphate guanylyltransferase [PMID 8759852].

Genetically engineered variants of this pathway in E. coli have been reported and are potentially useful in the production of mannosylglycerate [PMID 12514000] and fucosyloligosaccharides [PMID 21293904].
